MNXR144061: RXN-8010.c

Reaction: UDP (MNXM1102128) + Neoisoliquiritin (MNXM18760) + H(+) (MNXM1) = isoliquiritigenin (MNXM1106769) + UDP-alpha-D-glucose (MNXM1364019)
Mass and charge balanced.
Compounds:
- UDP (MNXM1102128; chebi:58223), C9H11N2O12P2, charge -3, SMILES O=C1C=CN([C@@H]2O[C@H](COP(=O)([O-])OP(=O)([O-])[O-])[C@@H](O)[C@H]2O)C(=O)N1
- Neoisoliquiritin (MNXM18760; chebi:191686), C21H22O9, charge 0, SMILES O=C(/C=C/C1=CC=C(O)C=C1)C1=C(O)C=C(O[C@@H]2O[C@H](CO)[C@@H](O)[C@H](O)[C@H]2O)C=C1
- H(+) (MNXM1; mnx:PROTON), H, charge 1, SMILES [H+]
- isoliquiritigenin (MNXM1106769; chebi:310312), C15H12O4, charge 0, SMILES O=C(/C=C/C1=CC=C(O)C=C1)C1=C(O)C=C(O)C=C1
- UDP-alpha-D-glucose (MNXM1364019; chebi:58885), C15H22N2O17P2, charge -2, SMILES O=C1C=CN([C@@H]2O[C@H](COP(=O)([O-])OP(=O)([O-])O[C@H]3O[C@H](CO)[C@@H](O)[C@H](O)[C@H]3O)[C@@H](O)[C@H]2O)C(=O)N1
EC numbers: 2.4.1; 2.4.1.-

The same reaction in each source database:
- MetaCyc RXN-8010: UDP-alpha-D-glucose + isoliquiritigenin => H+ + isoliquiritigenin 4'-glucoside + UDP
- ModelSEED rxn24564 (RXN-8010.c): Isoliquiritigenin + UDP-GLUCOSE = UDP + isoliquiritigenin 4'-glucoside
- ModelSEED rxn37344 (RXN-8010.c.metaexp.CPD-12575): UDP-glucose + Isoliquiritigenin = UDP + isoliquiritigenin 4'-glucoside
